large2 (ZFIN:ZDB-GENE-050419-253)
GO-CAM causal activity model. Organism: Danio rerio.

Annotated activities:
- large2 acts causally upstream of or within glycoprotein biosynthetic process [sequence similarity: PMID 15958417]
Other statements:
- large2 (located in Golgi apparatus) [sequence similarity: PMID 15958417]